(6R)-L-erythro-6,7-dihydrobiopterin (Homo sapiens): relations recorded in HumanCyc
These relations were computed from reaction records, so a cited paper may support only one of the underlying steps.

(6R)-L-erythro-6,7-dihydrobiopterin is produced from sapropterin.